MNXR121412: carboxymethylcellulase

Reaction: (carboxymethyl)cellulose + H2O = 2 (carboxymethyl)cellodextrin
Not balanced or not checked.
Compounds:
- (carboxymethyl)cellulose (MNXM103529; metacycM:Carboxymethylcellulose), C32H44O27*2, charge -4, SMILES [*][C@H]1[C@H](O)[C@@H](O)[C@H](O[C@H]2[C@H](OCC(=O)[O-])[C@@H](O)[C@H](O[C@H]3[C@H](O)[C@@H](OCC(=O)[O-])[C@H](O[C@H]4[C@H](O)[C@@H](O)[C@H]([*])O[C@@H]4COCC(=O)[O-])O[C@@H]3CO)O[C@@H]2CO)O[C@@H]1COCC(=O)[O-]
- H2O (WATER; mnx:WATER), H2O, charge 0, SMILES [H]O[H]
- (carboxymethyl)cellodextrin (MNXM167394; metacycM:CMC-dextrins), C32H44O27*2, charge -4, SMILES [*][C@H]1[C@H](O)[C@@H](O)[C@H](O[C@H]2[C@H](OCC(=O)[O-])[C@@H](O)[C@H](O[C@H]3[C@H](O)[C@@H](OCC(=O)[O-])[C@H](O[C@H]4[C@H](O)[C@@H](O)[C@H]([*])O[C@@H]4COCC(=O)[O-])O[C@@H]3CO)O[C@@H]2CO)O[C@@H]1COCC(=O)[O-]
EC numbers: 3.2.1.203 (carboxymethylcellulase)

The same reaction in each source database:
- MetaCyc RXN-18108: (carboxymethyl)cellulose + H2O => 2 (carboxymethyl)cellodextrin
